C11orf58 (Homo sapiens): relations recorded in Comparative Toxicogenomics Database
Gene-to-gene relations here were derived automatically, often by joining two papers through a shared chemical. They need not mean that one gene acts on the other.

C11orf58 has its state changed by OGA.
C11orf58 is affected by Bisphenol B [PMID 34186270]; FR900359 [PMID 37730182]; bisphenol F [PMID 34186270]; enzyme inhibitor [PMID 23301498]; ribonucleotide; trichloroethene [PMID 26018768].